# H2 receptor
Class: G protein-coupled receptor
Family: Histamine receptors
Genes: human HRH2; mouse Hrh2; rat Hrh2

Ligands:
1. Endogenous: histamine (agonist, full agonist; pKi 3.8; rat; PMID 9384502)
2. Approved drug: cimetidine (antagonist; pKi 5.9; rat; PMID 9384502)
3. Approved drug: cimetidine (antagonist, selective; pKi 6.8; human; PMID 23466604)
4. Approved drug: famotidine (antagonist, selective; human)
5. Approved drug: pitolisant (antagonist; pKi 5.0; human; PMID 26084539)
6. Approved drug: ranitidine (antagonist; pKi 6.2; rat; PMID 9384502)
7. Approved drug: ranitidine (antagonist, selective; pKi 7.1; human; PMID 7921611)
8. ST-1006 (agonist; pKi 6.0; human; PMID 26084539)
9. UR-PG146 (agonist, full agonist; pKi 6.0; human; PMID 16394198)
10. amthamine (agonist, full agonist, selective; pEC50 6.4; human; PMID 19072936)
11. arpromidine (agonist, full agonist; pKi 6.3-8.0; human; PMID 16394198)
12. burimamide (agonist, full agonist; pEC50 5.6-5.7; human; PMID 9681472)
13. impromidine (agonist, full agonist; pKi 7.2; human; PMID 16394198)
14. oxo-arpromidine (agonist, full agonist; pKi 7.0; human; PMID 16394198)
15. ABT-239 (antagonist, inverse agonist; pKi 5.2; human; PMID 15608078)
16. INCB-38579 (antagonist; pKi 5.3; human; PMID 26084539)
17. JNJ-39758979 (antagonist; pKi 6.0; human; PMID 26084539)
18. MK-0249 (antagonist; pKi 5.0; human; PMID 26084539)
19. [125I]iodoaminopotentidine (antagonist; pKd 8.7; rat; PMID 8961278)
20. [3H]tiotidine (antagonist; pKd 7.7-8.7; human; PMID 12869657)
21. burimamide (antagonist; pKi 5.5; rat; PMID 8692899)
22. ciproxifan (antagonist; pKi 5.0; human; PMID 26084539)
23. clobenpropit (antagonist; pKi 5.2; human; PMID 12606603)
24. conessine (antagonist; pKi 5.0; human; PMID 26084539)
25. iodoaminopotentidine (antagonist; pKi 9.2; rat; PMID 9384502)
26. metiamide (antagonist; pKi 5.8; rat; PMID 9384502)
27. tiotidine (antagonist, selective; pKi 7.5; rat; PMID 9384502)